7,8-dihydroneopterin triphosphate biosynthesis in Bacillus cereus (strain AH187)

Class: Cofactor biosynthesis

Sub-pathway: 7,8-dihydroneopterin triphosphate from GTP
Step 1 of 1: GTP cyclohydrolase 1, gene folE (BCAH187_A1674), UniProt B7HL21, EC 3.5.4.16
  GTP + H2O = 7,8-dihydroneopterin 3'-triphosphate + formate + H(+) [RHEA:17473]
  Evidence for the pathway: by sequence model
